Zoxazolamine
Mus musculus, Comparative Toxicogenomics Database, MeSH D015049

Interactions in context:
- ABCB6 gene mutant form results in increased susceptibility to Zoxazolamine (PMID 25623066)
- AHR protein affects the susceptibility to Zoxazolamine (PMID 2856069)
- GHRHR gene mutant form results in decreased susceptibility to Zoxazolamine (PMID 17521389)
- GHRHR protein affects the reaction [NR1I3 protein affects the susceptibility to Zoxazolamine] (PMID 17521389)
- MED1 gene mutant form results in increased susceptibility to Zoxazolamine (PMID 16109766)
- 1,4-bis(2-(3,5-dichloropyridyloxy))benzene affects the reaction [NR1I3 affects the susceptibility to Zoxazolamine] (PMID 19041682)
- nonylphenol affects the reaction [NR1I3 affects the susceptibility to Zoxazolamine] (PMID 19041682)
- NR1I3 affects the susceptibility to Zoxazolamine (PMID 19041682)
- NR1I3 protein affects the reaction [1,4-bis(2-(3,5-dichloropyridyloxy))benzene results in decreased susceptibility to Zoxazolamine] (PMID 17483497)
- NR1I3 protein affects the susceptibility to Zoxazolamine (PMID 17521389)
- NR1I3 protein results in increased susceptibility to Zoxazolamine (PMID 17483497)
